Organism: Homo sapiens

Regulation collected from pathway and interaction resources:
1. GSK3B (Glycogen synthase kinase-3 beta) activates [this gene product] [HPRD, HPRD-phos, PhosphoPoint, PhosphoSite, REACH, SIGNOR, SPIKE, iPTMnet; PMID 10567568, 20194724, 28775290, 21038412]
2. MAPK3 (Mitogen-activated protein kinase 3) inhibits [this gene product] [PhosphoNetworks, PhosphoSite, SIGNOR, iPTMnet, phosphoELM; PMID 14701740, 20101026, 26515730]
3. CDK1 (Cyclin-dependent kinase 1) acts on [this gene product] [RLIMS-P, Sparser, iPTMnet; PMID 22797303, 23647051]
4. CDK4 (Cyclin-dependent kinase 4) acts on [this gene product] [HPRD, PhosphoPoint, phosphoELM; PMID 11684017, 16537903]
5. PRKCD (Protein kinase C delta type) inhibits [this gene product] [SIGNOR, Sparser; PMID 23814099, 23473759]
6. CDK2 (Cyclin-dependent kinase 2) acts on [this gene product] [HPRD, PhosphoPoint; PMID 11684017]
7. CDK6 (Cyclin-dependent kinase 6) acts on [this gene product] [phosphoELM; PMID 16537903]
8. FLT3 (Receptor-type tyrosine-protein kinase FLT3) inhibits [this gene product] [KEGG, REACH, Wang; PMID 16446383]
9. GATA3 (Trans-acting T-cell-specific transcription factor GATA-3) inhibits [this gene product] [SIGNOR; PMID 17139329]
10. GSK3A (Glycogen synthase kinase-3 alpha) acts on [this gene product] [PhosphoPoint, PhosphoSite; PMID 10567568]
11. MAPK1 (Mitogen-activated protein kinase 1) inhibits [this gene product] [PhosphoNetworks, PhosphoSite, SIGNOR, iPTMnet, phosphoELM; PMID 14701740]
12. MYC (Myc proto-oncogene protein) inhibits [this gene product] [CancerCellMap, HPRD, KEGG, NetPath, Wang; PMID 12873812]
13. NR0B2 (Nuclear receptor subfamily 0 group B member 2) inhibits [this gene product] [SIGNOR; PMID 17094771]
14. NR2F2 (COUP transcription factor 2) inhibits [this gene product] [SPIKE; PMID 20592862]
15. PCSK7 (Proprotein convertase subtilisin/kexin type 7) inhibits [this gene product] [SIGNOR; PMID 19544470]
16. RUNX1 (Runt-related transcription factor 1) inhibits [this gene product] [HPRD, KEGG, SPIKE, Wang; PMID 17431401]
17. SMAD3 (SMAD family member 3) inhibits [this gene product] [SIGNOR; PMID 12524424]
18. SMAD3+SMAD4 complex inhibits [this gene product] [SIGNOR; PMID 12524424]
19. SUMO3 (Small ubiquitin-related modifier 3) acts on [this gene product] [HPRD, HPRD-phos; PMID 12511558]
20. UBE2I (SUMO-conjugating enzyme UBC9) inhibits [this gene product] [SIGNOR; PMID 12511558]
21. ZBTB16 (Zinc finger and BTB domain-containing protein 16) inhibits [this gene product] [SPIKE; PMID 19723763]
22. Signalling regulators without a cited paper, each inhibits [this gene product]: AURKB, CDK7 [KEGG]; HOXA7, MAX, RUNX1T1 [Wang]
23. Signalling regulators without a cited paper, each activates [this gene product]: MAPK11, MAPK12 [Wang]; MAPK13, MAPK14 [Cui2007, Wang]
24. [this gene product] ([this gene product]) induces transcription of [this gene product] [ExTRI, NTNU.Curated, PAZAR, SIGNOR, TFactS, DoRothEA confidence D; PMID 11283671, 12032776, 12502863, 12885907, 12915572, 19380823, 19742317, 19901962, 20157332, 21486951, 23981481, 24091675, 7862113, 8346250, 8493090, 8680485]
25. CEBPB (CCAAT/enhancer-binding protein beta) induces transcription of [this gene product] [ExTRI, NTNU.Curated, TFactS; PMID 10603305, 10854425, 15110775, 15158467, 15509789, 16431920, 17301242, 17646392, 18622014, 19581927, 19663997, 20179325, 24216764, 7862113, 9990015]
26. MYC (Myc proto-oncogene protein) represses transcription of [this gene product] [DoRothEA-A, ExTRI, GEREDB, HTRI, HTRIdb, NTNU.Curated, RegNetwork, TFactS, TRED, TRRUST, DoRothEA confidence A; PMID 12695333, 15681429, 15867211, 17082780, 19259613, 20097210, 7556187, 8076602]
27. USF1 (Upstream stimulatory factor 1) induces transcription of [this gene product] [ExTRI, FANTOM4, NTNU.Curated, RegNetwork, SIGNOR, TRED, DoRothEA confidence A; PMID 16537832, 17239350, 21680747, 22719268, 7862113, 8076602, 8493090, 8585944]
28. PPARG (Peroxisome proliferator-activated receptor gamma) induces transcription of [this gene product] [ARACNe-GTEx, ExTRI, GEREDB, NTNU.Curated, SIGNOR, TFactS, TRRUST, DoRothEA confidence D; PMID 12215492, 15867211, 16431920, 17272924, 18188158, 19583951, 23981481]
29. TFAP2A (Transcription factor AP-2-alpha) represses transcription of [this gene product] [ExTRI, GEREDB, NTNU.Curated; PMID 10588870, 11050170, 11688971, 19089912]
30. DDIT3 (DNA damage-inducible transcript 3 protein) represses transcription of [this gene product] [GEREDB, SIGNOR, TRRUST, DoRothEA confidence D; PMID 11050169, 21983012, 7588595]
31. DDIT3 (DDIT3 upstream open reading frame protein) represses transcription of [this gene product] [GEREDB, SIGNOR, TRRUST, DoRothEA confidence D; PMID 11050169, 21983012, 7588595]
32. RUNX1 (Runt-related transcription factor 1) induces transcription of [this gene product] [ExTRI, NTNU.Curated, Pavlidis2021; PMID 11283671, 17894555, 22451420]
33. NFKB1 complex induces transcription of [this gene product] [ExTRI, TFactS; PMID 19027873, 21346255]
34. NFKB1 (Nuclear factor NF-kappa-B p105 subunit) induces transcription of [this gene product] [ExTRI, TFactS; PMID 19380823, 21346255]
35. NFKB1+NFKB2 complex induces transcription of [this gene product] [ExTRI, TFactS; PMID 19027873, 21346255]
36. NFKB1+REL complex induces transcription of [this gene product] [ExTRI, TFactS; PMID 19027873, 21346255]
37. NFKB1+RELA complex induces transcription of [this gene product] [ExTRI, TFactS; PMID 19027873, 21346255]
38. NFKB1+RELB complex induces transcription of [this gene product] [ExTRI, TFactS; PMID 19027873, 21346255]
39. NFKB2 complex induces transcription of [this gene product] [ExTRI, TFactS; PMID 19027873, 21346255]
40. NFKB2+REL complex induces transcription of [this gene product] [ExTRI, TFactS; PMID 19027873, 21346255]
41. NFKB2+RELA complex induces transcription of [this gene product] [ExTRI, TFactS; PMID 19027873, 21346255]
42. NFKB2+RELB complex induces transcription of [this gene product] [ExTRI, TFactS; PMID 19027873, 21346255]
43. NR3C1 (Glucocorticoid receptor) induces transcription of [this gene product] [SIGNOR; PMID 11279134, 27777311]
44. REL complex induces transcription of [this gene product] [ExTRI, TFactS; PMID 19027873, 21346255]
45. RELA complex induces transcription of [this gene product] [ExTRI, TFactS; PMID 19027873, 21346255]
46. RELA+RELB complex induces transcription of [this gene product] [ExTRI, TFactS; PMID 19027873, 21346255]
47. RELB complex induces transcription of [this gene product] [ExTRI, TFactS; PMID 19027873, 21346255]
48. REL+RELA complex induces transcription of [this gene product] [ExTRI, TFactS; PMID 19027873, 21346255]
49. REL+RELB complex induces transcription of [this gene product] [ExTRI, TFactS; PMID 19027873, 21346255]
50. SP1 (Transcription factor Sp1) represses transcription of [this gene product] [ExTRI, NTNU.Curated; PMID 10373535, 12049196]
51. USF2 (Upstream stimulatory factor 2) induces transcription of [this gene product] [NTNU.Curated, RegNetwork, TRED, DoRothEA confidence D; PMID 17239350, 8076602]
52. AR (Androgen receptor) regulates transcription of [this gene product] [HTRIdb; PMID 20610535]
53. ATF3 (Cyclic AMP-dependent transcription factor ATF-3) represses transcription of [this gene product] [ExTRI, NTNU.Curated; PMID 22475484]
54. ATF5 (Cyclic AMP-dependent transcription factor ATF-5) induces transcription of [this gene product] [ExTRI, NTNU.Curated; PMID 24216764]
55. CITED2 (Cbp/p300-interacting transactivator 2) induces transcription of [this gene product] [NTNU.Curated; PMID 18358466]
56. CREBL2 (cAMP-responsive element-binding protein-like 2) induces transcription of [this gene product] [SIGNOR; PMID 21728997]
57. CTNNB1 (Catenin beta-1) represses transcription of [this gene product] [TFactS; PMID 10937998]
58. EBF1 (Transcription factor COE1) induces transcription of [this gene product] [ExTRI, NTNU.Curated, TFactS; PMID 17060461]
59. FOSL1 (Fos-related antigen 1) represses transcription of [this gene product] [ExTRI, NTNU.Curated; PMID 21486951]
60. FOXA1 (Hepatocyte nuclear factor 3-alpha) induces transcription of [this gene product] [DoRothEA-A, HTRI, HTRIdb, PAZAR, DoRothEA confidence A; PMID 19074951]
61. FOXA2 (Hepatocyte nuclear factor 3-beta) induces transcription of [this gene product] [ExTRI, HTRI, HTRIdb, NTNU.Curated, DoRothEA confidence D; PMID 19074951]
62. FOXA3 (Hepatocyte nuclear factor 3-gamma) induces transcription of [this gene product] [ExTRI, HTRI, HTRIdb, NTNU.Curated, DoRothEA confidence D; PMID 19074951]
63. GATA1 (Erythroid transcription factor) represses transcription of [this gene product] [SIGNOR, TRRUST, DoRothEA confidence D; PMID 19825991]
64. HDAC1 (Histone deacetylase 1) represses transcription of [this gene product] [SIGNOR, TFactS; PMID 16431920]
65. HNF1A (Hepatocyte nuclear factor 1-alpha) induces transcription of [this gene product] [HTRI, HTRIdb, DoRothEA confidence D; PMID 19074951]
66. HNF4A (Hepatocyte nuclear factor 4-alpha) induces transcription of [this gene product] [DoRothEA-A, HTRI, HTRIdb, PAZAR, DoRothEA confidence A; PMID 19074951]
67. KLF2 (Krueppel-like factor 2) induces transcription of [this gene product] [ExTRI, NTNU.Curated; PMID 18391014]
68. KLF3 (Krueppel-like factor 3) represses transcription of [this gene product] [ExTRI, NTNU.Curated, SIGNOR; PMID 18391014]
69. KLF5 (Krueppel-like factor 5) induces transcription of [this gene product] [ExTRI, NTNU.Curated; PMID 18391014]
70. LEF1 (Lymphoid enhancer-binding factor 1) induces transcription of [this gene product] [SIGNOR, TRRUST, DoRothEA confidence D; PMID 19620402]
71. MAX (Protein max) induces transcription of [this gene product] [ExTRI, NTNU.Curated; PMID 17082780]
72. MBD2 (Methyl-CpG-binding domain protein 2) induces transcription of [this gene product] [ExTRI, NTNU.Curated; PMID 16537832]
73. MYB (Transcriptional activator Myb) induces transcription of [this gene product] [RegNetwork, TRED, TRRUST, DoRothEA confidence A; PMID 10706719]
74. RBPJ (Recombining binding protein suppressor of hairless) represses transcription of [this gene product] [TFactS; PMID 15226394]
75. RUNX2 (Runt-related transcription factor 2) represses transcription of [this gene product] [GEREDB, NTNU.Curated; PMID 19179305]
76. SOX6 (Transcription factor SOX-6) induces transcription of [this gene product] [SIGNOR; PMID 26893351]
77. SP3 (Transcription factor Sp3) induces transcription of [this gene product] [ExTRI, GEREDB, NTNU.Curated; PMID 11050170]
78. TCF7 (Transcription factor 7) represses transcription of [this gene product] [TFactS; PMID 10937998]
79. TFAP2C (Transcription factor AP-2 gamma) induces transcription of [this gene product] [ExTRI, GEREDB, NTNU.Curated, PAZAR, DoRothEA confidence D; PMID 18358466]
80. TFAP4 (Transcription factor AP-4) represses transcription of [this gene product] [ExTRI, NTNU.Curated; PMID 17239350]
81. ZBTB16 (Zinc finger and BTB domain-containing protein 16) induces transcription of [this gene product] [TRRUST, DoRothEA confidence D; PMID 19723763]
82. hsa-miR-1-3p targets the mRNA of [this gene product] [miRTarBase; PMID 18818206]
83. hsa-miR-124-3p targets the mRNA of [this gene product] [miRTarBase; PMID 18451139]
84. hsa-miR-125b targets the mRNA of [this gene product] [miRTarBase; PMID 25982911]
85. UCA1 acts on [this gene product] [ncRDeathDB; PMID 24648007]
86. Phosphorylation at Ser21 by MAPK3 [KEA, PhosphoSite, SIGNOR, phosphoELM; PMID 14701740]; MAPK1 [KEA, PhosphoSite, SIGNOR, phosphoELM; PMID 14701740]; PRKCD [SIGNOR, Sparser; PMID 23814099]
87. Sumoylation at Lys161 by UBE2I [SIGNOR; PMID 12511558]; SUMO3 [HPRD; PMID 12511558]
88. Phosphorylation at Thr226 by GSK3B [HPRD, KEA, REACH, SIGNOR; PMID 10567568, 20194724, 28775290]; GSK3A [KEA; PMID 10567568]
89. Phosphorylation at Thr230 by GSK3B [HPRD, KEA, SIGNOR; PMID 10567568]; GSK3A [KEA; PMID 10567568]
90. Phosphorylation at Ser234 by GSK3B [KEA; PMID 10567568]; GSK3A [KEA; PMID 10567568]
91. Binding partners, no direction known: ATF2 [HINT, HPRD, SPIKE; PMID 14734562, 9139739]; CDKN1A [HPRD, Lit-BM-17; PMID 9372966]; CDX1 [HPRD, Lit-BM-17, SPIKE; PMID 19059241]; [this gene product] [BioGRID, HINT, HPRD, IntAct, Lit-BM-17; PMID 21153370, 20102225, 38382670, 11893744, 23661758, 18239623]; CEBPB [BioGRID, HINT, HPRD, Wang; PMID 15751966, 1840554, 20102225]; CEBPE [BioGRID, Lit-BM-17; PMID 12571239, 23661758]; DDIT3 [HINT, IntAct; PMID 20102225, 27555288, 33961781, 23661758]; DDIT3 [HINT, IntAct; PMID 20102225, 27555288, 33961781, 23661758]; E2F1 [InnateDB, KEGG; PMID 19035457]; NCOA6 [BioGRID, HPRD, InnateDB; PMID 11302752]; NFYA [HPRD, InnateDB; PMID 15150264]; NOLC1 [SPIKE; PMID 8972203]; RB1 [HPRD, Wang; PMID 10082561]; SMARCA2 [HINT, InnateDB, Wang; PMID 16452305, 19054766]; TRIB1 [DIP, HINT; PMID 26455797, 30254053]

Intercellular roles and location: intracellular
SIGNOR pathways: Acute Myeloid Leukemia; Adipogenesis
NetPath pathways: Androgen receptor (AR); Epidermal growth factor receptor (EGFR); Interleukin-4 (IL-4)

Target: CEBPA
Identifier: P49715
Protein name: CCAAT/enhancer-binding protein alpha